Laccase abr2 (gene ABR2, UniProt E9RBR0, HMDBP13695); also called Conidial pigment biosynthesis oxidase abr2

Organism: Aspergillus fumigatus Af293
EC: 1.10.3.-
Specific function: Laccase; part of the gene cluster that mediates the biosynthesis of dihydroxynaphthalene (DHN)-melanin, a bluish-green pigment and a structural component of the conidial wall (PubMed:10515939, PubMed:14970241, PubMed:19156203). The first step of the pathway is the production of the heptaketide naphtopyrone YWA1 by the polyketide synthase alb1 though condensation of acetyl-CoA with malonyl-CoA (PubMed:10515939). The naphtopyrone YWA1 is then converted to the pentaketide 1,3,6,8-tetrahydroxynaphthalene (1,3,6,8-THN) by the heptaketide hydrolyase ayg1 though chain-length shortening (PubMed:10515939). 1,3,6,8-THN is substrate of the hydroxynaphthalene reductase arp2 to yield scytalone (PubMed:10515939). The scytalone dehydratase arp1 then reduces scytalone to 1,3,8-THN (PubMed:10515939). 1,3,8-THN is also substrate of the hydroxynaphthalene reductase arp2 to yield vermelone (PubMed:10515939). Vermelone is further converted by the multicopper oxidase abr1 to 1,8-DHN (PubMed:10515939). Finally the laccase abr2 transforms 1,8-DHN to DHN-melanin (PubMed:10515939). DHN-melanin biosynthesis appears to be initiated in endosomes where early enzymes (abl1, ayg1, arp1 and arp2) localize, with exocytosis leading to melanin deposition on the cell surface where late enzymes (abr1 and abr2) localize (PubMed:26972005). DHN-melanin is an important structural component of the outer cell wall and is required for the presence of conidial surface hydrophobins (PubMed:19703288). DHN-melanin plays also a crucial role in fungal virulence, including a protective role against the host's immune defenses (PubMed:19156203, PubMed:20145078, PubMed:21747802, PubMed:21573171, PubMed:24818666). DHN-melanin protects also conidia against amoeba predation (PubMed:25684622).
Domains: Cu-oxidase (PF00394), Cu-oxidase_2 (PF07731), Cu-oxidase_3 (PF07732)

Pathways:
melanin biosynthesis

Associated metabolites:
Laccase

Gene Ontology:
Biological process: melanin biosynthetic process; pigment biosynthetic process
Cellular component: cell surface
Molecular function: oxidoreductase activity; copper ion binding; hydroquinone:oxygen oxidoreductase activity

References:
PMID 16372009, PMID 10515939, PMID 19703288, PMID 19156203, PMID 20145078, PMID 21747802, PMID 21573171, PMID 24818666, PMID 25684622, PMID 26972005, PMID 14970241, PMID 24123270, PMID 16988817